MNXR203643: reaction in the MetaNetX namespace

Reaction: D-galactose + an alpha-L-Fuc-(1->2)-beta-D-Gal-(1->3)-beta-D-GlcNAc derivative = an alpha-D-Gal-(1->3)-[alpha-L-Fuc-(1->2)]-beta-D-Gal-(1->4)-beta-D-GlcNAc derivative + H2O
Not balanced or not checked.
Compounds:
- D-galactose (MNXM1108176; chebi:4139), C6H12O6, charge 0, SMILES OC[C@H]1OC(O)[C@H](O)[C@@H](O)[C@H]1O
- an alpha-L-Fuc-(1->2)-beta-D-Gal-(1->3)-beta-D-GlcNAc derivative (MNXM163303; chebi:133509), C20H34NO15*, charge 0, SMILES [*]O[C@@H]1O[C@H](CO)[C@@H](O)[C@H](O[C@@H]2O[C@H](CO)[C@H](O)[C@H](O)[C@H]2O[C@@H]2O[C@@H](C)[C@@H](O)[C@@H](O)[C@@H]2O)[C@H]1NC(C)=O
- an alpha-D-Gal-(1->3)-[alpha-L-Fuc-(1->2)]-beta-D-Gal-(1->4)-beta-D-GlcNAc derivative (MNXM1561479; chebi:232508), C26H44NO20*, charge 0, SMILES [*]O[C@@H]1O[C@H](CO)[C@@H](O[C@@H]2O[C@H](CO)[C@H](O)[C@H](O[C@H]3O[C@H](CO)[C@H](O)[C@H](O)[C@H]3O)[C@H]2O[C@@H]2O[C@@H](C)[C@@H](O)[C@@H](O)[C@@H]2O)[C@H](O)[C@H]1NC(C)=O
- H2O (WATER; mnx:WATER), H2O, charge 0, SMILES [H]O[H]

The same reaction in each source database:
- Rhea 82819: an alpha-D-Gal-(1->3)-[alpha-L-Fuc-(1->2)]-beta-D-Gal-(1->4)-beta-D-GlcNAc derivative + H2O = an alpha-L-Fuc-(1->2)-beta-D-Gal-(1->3)-beta-D-GlcNAc derivative + D-galactose
